LPS lipid A biosynthesis in Parvibaculum lavamentivorans (strain DS-1 / DSM 13023 / NCIMB 13966)

Class: Bacterial outer membrane biogenesis

Member: Bifunctional protein GlmU, gene glmU (Plav_3066), UniProt A7HXP0, EC 2.7.7.23, 2.3.1.157
  alpha-D-glucosamine 1-phosphate + acetyl-CoA = N-acetyl-alpha-D-glucosamine 1-phosphate + CoA + H(+) [RHEA:13725]
  N-acetyl-alpha-D-glucosamine 1-phosphate + UTP + H(+) = UDP-N-acetyl-alpha-D-glucosamine + diphosphate [RHEA:13509]
  Cofactors: Mg(2+)
  Location: Cytoplasm
  Evidence for the pathway: by sequence model
Member: UDP-3-O-acylglucosamine N-acyltransferase, gene lpxD (Plav_3186), UniProt A7HY09, EC 2.3.1.191
  a UDP-3-O-[(3R)-3-hydroxyacyl]-alpha-D-glucosamine + a (3R)-hydroxyacyl-[ACP] = a UDP-2-N,3-O-bis[(3R)-3-hydroxyacyl]-alpha-D-glucosamine + holo-[ACP] + H(+) [RHEA:53836]
  Function: Catalyzes the N-acylation of UDP-3-O-acylglucosamine using 3-hydroxyacyl-ACP as the acyl donor. Is involved in the biosynthesis of lipid A, a phosphorylated glycolipid that anchors the lipopolysaccharide to the outer membrane of the cell.
  Evidence for the pathway: by sequence model
